Proposed role of GK in LPS-induced Kupffer cell inflammation
A Novel Function of Glycerol Kinase Alleviates LPS-Induced Inflammatory Responses by the p38/STAT3 Pathway and Mitigates ROS Generation in Kupffer Cells. Yanfei Li, et al. Antioxidants (Basel). 2025 Oct;14(10). PMC12561031, F7

Proposed role of GK in LPS-induced Kupffer cell inflammation. GK may alleviate Kupffer cells’ inflammatory responses by inhibiting the p38/STAT3 signaling pathway and mitigating LPS-induced ROS generation

Text mining of the figure suggests these Homo sapiens genes: NLRP3, HP, STAT3
